Curated chemical-gene interactions, Comparative Toxicogenomics Database
Organism: Homo sapiens

The compound results in decreased activity of protein:
- LTA4H (PMID 17371808)

Interactions in context:
- the compound inhibits the reaction [LTA4H protein results in increased chemical synthesis of Leukotriene B4] (PMID 17371808)

Compound: 1-(4-(benzothiazol-2-yloxy)benzyl)piperidine-4-carboxylic acid (MeSH C521339)
